EC 3.1.1.11, pectinesterase (SABIO-RK enzyme)
Other names: pectin pectylhydrolase; pectin demethoxylase; pectin methoxylase; pectin methylesterase; pectase; pectin methyl esterase; pectinoesterase
Class: Hydrolases > Acting on ester bonds > Carboxylic ester hydrolases

Reactions measured:
- n H2O + Pectin <-> n Methanol + Pectate